MNXR107120: L-arginine:taurine amidinotransferase

Reaction: taurine + L-arginine = taurocyamine + L-ornithine
Mass and charge balanced.
Compounds:
- taurine (MNXM282; chebi:507393), C2H7NO3S, charge 0, SMILES [NH3+]CCS(=O)(=O)[O-]
- L-arginine (MNXM739527; chebi:32682), C6H15N4O2, charge 1, SMILES NC(=[NH2+])NCCC[C@H]([NH3+])C(=O)[O-]
- taurocyamine (MNXM3363; chebi:58064), C3H9N3O3S, charge 0, SMILES NC(=[NH2+])NCCS(=O)(=O)[O-]
- L-ornithine (MNXM741175; chebi:46911), C5H13N2O2, charge 1, SMILES [NH3+]CCC[C@H]([NH3+])C(=O)[O-]
EC numbers: 2.1.4.1 (glycine amidinotransferase)

The same reaction in each source database:
- KEGG R01686 (L-arginine:taurine amidinotransferase): Taurine + L-Arginine <=> Taurocyamine + L-Ornithine
- Rhea 75947: taurine + L-arginine = taurocyamine + L-ornithine
- ModelSEED rxn14301 (L-arginine:taurine amidinotransferase; R01686): L-Arginine + Taurine = Ornithine + Taurocyamine
